Pcdh9 (MGI:MGI:1306801)
Organism: Mus musculus
Type: Gene Ontology causal activity model

Annotated activities:
- Pcdh9 has protein binding; input Ppp1ca [PMID 15905963]
Other statements:
- Pcdh9 (located in cell-cell contact zone (part of neuron)) [PMID 22982106]
- Pcdh9 (located in growth cone (part of neuron)) [PMID 22982106]
- Pcdh9 (located in plasma membrane) [PMID 9787079]